Curated chemical-gene interactions, Comparative Toxicogenomics Database
Organism: Homo sapiens

The compound results in decreased activity of protein:
- CDK4 (PMID 15724842)

Interactions in context:
- the compound results in increased phosphorylation of and results in increased expression of TP53 protein (PMID 15724842)

Compound: 3-aminothioacridone (MeSH C479067)
